Colorectal cancer cells share the WNT pathway in response to growth suppression by APHS-mediated COX-2 inhibition
Heterogeneous gene expression changes in colorectal cancer cells share the WNT pathway in response to growth suppression by APHS-mediated COX-2 inhibition. Bostjan Humar, et al. Biologics. 2008 Jun;2(2):329-337. PMC2721360, F2

Expression by QPCR of selected genes from differentially expressed pathways. The charts show fold induction (±SD from triplicates) by APHS relative to DMSO treatment. The diagrams propose pathways that may underlie the observed expression changes. (A) Chronic inflammation mediated via COX-2 is associated with increased levels of prion protein. COX-2 inhibition may thus be related to reduced PRNP expression following APHS treatment. Prion protein binds to the laminin receptor 1 and can directly interact with Nfe2l2 (Nrf2), which is involved in reciprocal COX2 regulation. PRNP downregulation may sensitize cancer cells to apoptotic stimuli, while LAMR1 expression correlates with tumor progression. (B) Retinoic acid (RA) is well known for its anticancer effects and is essential for proper colonic differentiation. Activation of the RA receptor-α is known to inhibit the growth of CRC cells in vitro. Many genes have been identified that can be induced by RA or its α-receptor and all are involved in antineoplastic processes. Integrinβ4, however, can also promote metastatic behavior. (C) The COX-2 product PGE2 has been shown to regulate Hif1a, Akt1, and Mapk8 (Sapk or Jnk1), which further can modulate Igfbp3 and Fhl2 levels via p53. The inhibition of these proteins by CIBs can lead to cancer cell apoptosis and growth reduction, however, some CIBs can also require activation of proteins such as Mapk8 for their anticancer action. In addition, complex and often reciprocal interactions exist between these proteins. The exact role of this pathway in CRC is thus difficult to assess. (D) The WNT pathway is initiated by signaling through Fzd receptors causing inhibition of the Apc-containing complex normally required for degradation of cytoplasmic β-catenin. β-catenin in turn can accumulate, translocate to the nucleus and induce transcription of MYC, the key mediator of colonic proliferation and self-renewal. The majority of CRCs harbor mutations that lead to β-catenin accumulation. See main text for further details.

Automatic matches of the figure's words to Homo sapiens gene names (unchecked): PRNP, HIF1A, NFE2L2, AKT1, IGFBP3, FHL2, RARA, CTNNB1, CTSO, CTSD, SMAD4, WIF1, HT, ITGB4, AXIN1, APC, MAP1A, CCA1, TLE1, MYC
